A compound

Properties
  Formula: C19H19N5
  Exact mass: 317.164
  Mol weight: 317.3877

Name of this compound: Pitrazepin
KEGG compound C13794

Cross-references
  CAS: 90685-01-1
  PubChem: 854039
  ChEBI: 34926
  NIKKAJI: J126.209B
